Causal activity model. Organism: Mus musculus.

1. activity of Diaph3 [mutant phenotype: PMID 26471482]
   occurs in: erythroblast [PMID 26471482]
   is causally upstream of or within erythrocyte differentiation [mutant phenotype: PMID 26471482]
2. activity of Diaph3 [mutant phenotype: PMID 26471482]
   is causally upstream of or within macrophage differentiation [mutant phenotype: PMID 26471482]

Gene products: Diaph3

Model: Diaph3 mouse PMID:26471482